Pathway figure: Cross talk between ROS and Keap1-Nrf2-ARE signaling pathway
Paper: ROS and ROS-Mediated Cellular Signaling. Jixiang Zhang, et al. Oxid Med Cell Longev. 2016;2016:4350965. PMC4779832, Figure 4
Possible Homo sapiens genes, matched automatically to the figure's text: CUL3, NEDD8, GSS, PRX, FYN

Caption: Cross talk between ROS and Keap1-Nrf2-ARE signaling pathway. Keap1, Kelch-like ECH-associated protein 1; Nrf2, nuclear factor erythroid 2-related factor 2; ARE, antioxidant response elements; Cul3, cullin-3 E3-ubiquitin ligase; GSK3β, glycogen synthase kinase 3; Ubc, E2-ubiquitin conjugating enzyme.
